Class: enzyme

Ligands:
Approved drug: pecazine (inhibitor, inhibition; pIC50 6.3; human; PMID 23946259)
JNJ-67856633 (inhibitor, inhibition; pIC50 7.1; human)
compound 20c [PMID: 34181850] (inhibitor, inhibition; pIC50 5.3; human; PMID 34181850)
ocipumaltib (inhibitor, inhibition; human)
safimaltib (inhibitor, inhibition; pIC50 7.1; human)
zilemaltib (inhibitor, inhibition; pIC50 8.0; human)

Target: MALT1 paracaspase
Family: C14: Caspase
Genes: human MALT1; mouse Malt1; rat Malt1